epoxypheophorbide a (cpd33265) in ModelSEED biochemistry

formula C35H36N4O6, charge 0, mass 606.677; SMILES C=CC1=C(C)/C2=C/C3=[NH+]C(=C4\c5[nH]c(c(C)c5C(=O)C4C(=O)OC)/C=C4\N=C(C(C)=C4CC)C4OC14N2)/[C@@H](CCC(=O)[O-])[C@@H]3C; InChIKey ICQNLVYDPRIQAA-ADBWHMLCSA-N

Synonyms: 3-[(3S,4S)-9-ethenyl-14-ethyl-21-(methoxycarbonyl)-4,8,13,18-tetramethyl-20-oxo-3,4,20,21,23,25-hexahydro-11H-phorbin-26-ium-21-id-3-yl]propanoate

MetaCyc CPD-18666; ChEBI 88233

Formed in:
- O2 + 3 H+ + Pheophorbide a + 2 Reduced-ferredoxins <=> H2O + 2 Oxidized-ferredoxins + epoxypheophorbide a (rxn43954)
- O2 + 3 H+ + Pheophorbide a + 2 reduced [2Fe-2S]-[ferredoxin] <=> H2O + epoxypheophorbide a + 2 oxidized [2Fe-2S]-[ferredoxin] (rxn52563)
Consumed in:
- H2O + epoxypheophorbide a <=> Red chlorophyll catabolite (rxn41199)
- H2O + epoxypheophorbide a <=> H+ + red chlorophyll catabolite (rxn52564)